# capsular polysaccharide transport system ATP-binding protein
KEGG ortholog K09689
Symbol: kpsT
EC: 7.6.2.12

Pathways
* ABC transporters (map02010)

Functional classification
* KEGG Orthology (KO) > Brite Hierarchies > Protein families: signaling and cellular processes > Transporters
* Enzymes > 7. Translocases > 7.6  Catalysing the translocation of other compounds > 7.6.2  Linked to the hydrolysis of a nucleoside triphosphate > 7.6.2.12  ABC-type capsular-polysaccharide transporter
* Transporters > ABC transporters, prokaryotic type > ABC-2 type and other transporters > Capsular polysaccharide transporter

Cross-references
* COG: COG1134
* GO: 0015436
* TC: 3.A.1.101

References
* Frosch M et al. Evidence for a common molecular origin of the capsule gene loci in gram-negative bacteria expressing group II capsular polysaccharides. Mol Microbiol 5:1251-63 (1991) PMID:1659649
